TMEM68 (Homo sapiens): relations recorded in Comparative Toxicogenomics Database
Pathway Commons computed the links between genes from records about chemicals. Many just mean that two genes share a chemical or a treatment in the cited papers.

TMEM68 has its state changed by CXCL8 [PMID 25435355, 28238931]; HSPA1A [PMID 25435355, 31730894].
TMEM68 is affected by 2,3,7,8-tetrachlorodibenzodioxine [PMID 21632981]; CGP 52608 [PMID 28238834]; aflatoxin B1 [PMID 21641981, 22100608]; all-trans-retinoic acid [PMID 33167477]; amiodarone [PMID 19774075]; benzo[a]pyrene [PMID 20106945, 21632981, 22228805, 25435355]; benzo[a]pyrene diol epoxide I [PMID 19150397]; cisplatin [PMID 27392435]; dicrotophos [PMID 28302478]; ethyl methanesulfonate [PMID 23649840]; formaldehyde [PMID 23649840]; methyl methanesulfonate [PMID 23649840]; methylmercury chloride [PMID 28001369]; paracetamol [PMID 22230336]; quercetin [PMID 21632981]; sodium arsenite [PMID 28595984, 29361514]; sunitinib [PMID 31533062]; testosterone [PMID 33359661]; trichostatin A [PMID 24935251]; valproic acid [PMID 23179753, 24935251, 25064622, 25192806, 25979313, 28001369]; vorinostat [PMID 27188386].
TMEM68 is in a complex with RORA.